glutaryl-CoA + oxidized [electron-transfer flavoprotein] + H(+) = (2E)-glutaconyl-CoA + reduced [electron-transfer flavoprotein]
Rhea reaction RHEA:20589

Participants:
- glutaryl-CoA [glutaryl-CoA(5−)]: CHEBI:57378; formula C26H37N7O19P3S, charge -5; SMILES CC(C)(COP(=O)([O-])OP(=O)([O-])OC[C@H]1O[C@@H](n2cnc3c(N)ncnc32)[C@H](O)[C@@H]1OP(=O)([O-])[O-])[C@@H](O)C(=O)NCCC(=O)NCCSC(=O)CCCC(=O)[O-]
- oxidized [electron-transfer flavoprotein]: GENERIC:10685; reactive part FAD (CHEBI:57692)
- H(+) [hydron]: CHEBI:15378; formula H, charge 1; SMILES [H+]
- (2E)-glutaconyl-CoA [trans-4-carboxybut-2-enoyl-CoA(5−)]: CHEBI:57353; formula C26H35N7O19P3S, charge -5; SMILES CC(C)(COP(=O)([O-])OP(=O)([O-])OC[C@H]1O[C@@H](n2cnc3c(N)ncnc32)[C@H](O)[C@@H]1OP(=O)([O-])[O-])[C@@H](O)C(=O)NCCC(=O)NCCSC(=O)/C=C/CC(=O)[O-]
- reduced [electron-transfer flavoprotein]: GENERIC:10686; reactive part FADH2 (CHEBI:58307)
Reaction SMILES (left to right): CC(C)(COP(=O)([O-])OP(=O)([O-])OC[C@H]1O[C@@H](N2C=NC3=C2N=CN=C3N)[C@H](O)[C@@H]1OP(=O)([O-])[O-])[C@@H](O)C(=O)NCCC(=O)NCCSC(=O)CCCC(=O)[O-].CC1=CC2=C(C=C1C)N(C[C@H](O)[C@H](O)[C@H](O)COP(=O)([O-])OP(=O)([O-])OC[C@H]1O[C@@H](N3C=NC4=C3N=CN=C4N)[C@H](O)[C@@H]1O)C1=NC(=O)[N-]C(=O)C1=N2.[H+]>>CC(C)(COP(=O)([O-])OP(=O)([O-])OC[C@H]1O[C@@H](N2C=NC3=C2N=CN=C3N)[C@H](O)[C@@H]1OP(=O)([O-])[O-])[C@@H](O)C(=O)NCCC(=O)NCCSC(=O)/C=C/CC(=O)[O-].CC1=CC2=C(C=C1C)N(C[C@H](O)[C@H](O)[C@H](O)COP(=O)([O-])OP(=O)([O-])OC[C@H]1O[C@@H](N3C=NC4=C3N=CN=C4N)[C@H](O)[C@@H]1O)C1=C(N2)C(=O)NC(=O)N1
Status: approved, chemically balanced.
Cross-references: MetaCyc GLUTARYL-COA-DEHYDROG-RXN; KEGG R10074
Comment: RHEA:20589 part of RHEA:13389.

Literature: PMID:17176108, PMID:8439237, PMID:21037290, PMID:10446367, PMID:8541831, PMID:15274622
